Olfr1167 (MGI:MGI:3031001)
Organism: Mus musculus
Type: Gene Ontology causal activity model

Annotated activities:
- Or5d39 acts causally upstream of or within G protein-coupled receptor signaling pathway [sequence alignment: PMID 14611657]
- Or5d39 acts causally upstream of or within sensory perception of smell [sequence alignment: PMID 14611657]
- Or5d39 has olfactory receptor activity [sequence alignment: PMID 14611657]
Other statements:
- Or5d39 (located in membrane) [sequence alignment: PMID 14611657]